An enzyme class
Reactions measured:
- H2O + Pustulan <-> Unknown
- H2O + Lutean <-> Unknown
- H2O + Laminarin <-> Unknown

EC 3.2.1.75, glucan endo-1,6-beta-glucosidase (SABIO-RK enzyme)
Other names: 6-beta-D-glucan glucanohydrolase; endo-1,6-beta-glucanase; beta-1->6)-beta-D-glucanase; beta-1,6-glucanase-pustulanase; beta-1,6-glucan hydrolase; beta-1,6-glucan 6-glucanohydrolase; 1,6-beta-D-glucan glucanohydrolase
Class: Hydrolases > Glycosidases > Hydrolysing O-glycosyl compounds